cyhalothrin (part 4 of 4)
Rattus norvegicus, Comparative Toxicogenomics Database, MeSH C037304

- [cyhalothrin results in increased AMP catabolic process] which results in increased hydrolysis of Adenosine Monophosphate, in Liver, Cell Membrane, Extracellular Space (PMID 31421116)
- cyhalothrin results in decreased antral ovarian follicle growth, in Ovarian Follicle (PMID 29506456)
- Taurine inhibits the reaction [cyhalothrin results in decreased antral ovarian follicle growth], in Ovarian Follicle (PMID 29506456)
- cyhalothrin results in increased astrocyte activation, in Corpus Striatum (PMID 37060950)
- cyhalothrin results in increased astrocyte activation, in Substantia Nigra (PMID 37060950)
- [cypermethrin co-treated with decamethrin co-treated with fenvalerate co-treated with cyhalothrin co-treated with Allethrins] affects catalase activity, in Testis (PMID 33396045)
- [cypermethrin co-treated with decamethrin co-treated with fenvalerate co-treated with cyhalothrin co-treated with Allethrins] affects catalase activity, in Epididymis (PMID 33396045)
- [cypermethrin co-treated with decamethrin co-treated with fenvalerate co-treated with cyhalothrin co-treated with Allethrins] affects catalase activity, in Prostate (PMID 33396045)
- [cypermethrin co-treated with decamethrin co-treated with fenvalerate co-treated with cyhalothrin co-treated with Allethrins] affects catalase activity, in Liver (PMID 33396045)
- [cypermethrin co-treated with decamethrin co-treated with fenvalerate co-treated with cyhalothrin co-treated with Allethrins] affects catalase activity, in Kidney (PMID 33396045)
- [[cypermethrin co-treated with decamethrin co-treated with fenvalerate co-treated with cyhalothrin co-treated with Allethrins] affects catalase activity] which results in decreased activity of CAT protein, in Testis (PMID 33396045)
- [[cypermethrin co-treated with decamethrin co-treated with fenvalerate co-treated with cyhalothrin co-treated with Allethrins] affects catalase activity] which results in increased activity of CAT protein, in Epididymis (PMID 33396045)
- [[cypermethrin co-treated with decamethrin co-treated with fenvalerate co-treated with cyhalothrin co-treated with Allethrins] affects catalase activity] which results in increased activity of CAT protein, in Prostate (PMID 33396045)
- [[cypermethrin co-treated with decamethrin co-treated with fenvalerate co-treated with cyhalothrin co-treated with Allethrins] affects catalase activity] which results in increased activity of CAT protein, in Liver (PMID 33396045)
- [[cypermethrin co-treated with decamethrin co-treated with fenvalerate co-treated with cyhalothrin co-treated with Allethrins] affects catalase activity] which results in increased activity of CAT protein, in Kidney (PMID 33396045)
- cyhalothrin results in increased cholesterol biosynthetic process (PMID 27348886)
- cyhalothrin affects cholesterol metabolic process, in Adrenal Glands (PMID 29506456)
- cyhalothrin affects cholesterol metabolic process, in Ovary (PMID 29506456)
- [cyhalothrin affects cholesterol metabolic process] which results in increased abundance of Cholesterol, in Adrenal Glands (PMID 29506456)
- [cyhalothrin affects cholesterol metabolic process] which results in increased abundance of Cholesterol, in Ovary (PMID 29506456)
- [cypermethrin co-treated with decamethrin co-treated with fenvalerate co-treated with cyhalothrin co-treated with Allethrins] affects cholesterol metabolic process, in Serum (PMID 35678313)
- [[cypermethrin co-treated with decamethrin co-treated with fenvalerate co-treated with cyhalothrin co-treated with Allethrins] affects cholesterol metabolic process] which affects the abundance of Cholesterol, in Serum (PMID 35678313)
- [[cypermethrin co-treated with decamethrin co-treated with fenvalerate co-treated with cyhalothrin co-treated with Allethrins] affects cholesterol metabolic process] which affects the abundance of Cholesterol, VLDL, in Serum (PMID 35678313)
- cyhalothrin affects dopamine metabolic process, in Corpus Striatum (PMID 36126889)
- cyhalothrin affects dopamine metabolic process, in Hippocampus (PMID 36126889)
- cyhalothrin affects dopamine metabolic process, in Prefrontal Cortex (PMID 36126889)
- cyhalothrin affects dopamine metabolic process, in Hypothalamus (PMID 36126889)
- cyhalothrin affects dopamine metabolic process, in Mesencephalon (PMID 36126889)
- [cyhalothrin affects dopamine metabolic process] which results in decreased abundance of Dopamine, in Corpus Striatum (PMID 36126889)
- [cyhalothrin affects dopamine metabolic process] which results in decreased abundance of Dopamine, in Hippocampus (PMID 36126889)
- [cyhalothrin affects dopamine metabolic process] which results in decreased abundance of Dopamine, in Prefrontal Cortex (PMID 36126889)
- [cyhalothrin affects dopamine metabolic process] which results in decreased abundance of Dopamine, in Hypothalamus (PMID 36126889)
- [cyhalothrin affects dopamine metabolic process] which results in decreased abundance of Dopamine, in Mesencephalon (PMID 36126889)
- [cyhalothrin affects dopamine metabolic process] which results in decreased abundance of Dopamine metabolite, in Hippocampus (PMID 36126889)
- [cyhalothrin affects dopamine metabolic process] which results in decreased abundance of Dopamine metabolite, in Prefrontal Cortex (PMID 36126889)
- [cyhalothrin affects dopamine metabolic process] which results in decreased abundance of Dopamine metabolite, in Hypothalamus (PMID 36126889)
- [cyhalothrin affects dopamine metabolic process] which results in decreased abundance of Dopamine metabolite, in Mesencephalon (PMID 36126889)
- [cyhalothrin affects dopamine metabolic process] which results in decreased abundance of Dopamine metabolite, in Corpus Striatum (PMID 36126889)
- [[cyhalothrin affects dopamine metabolic process] which results in decreased abundance of Dopamine metabolite] which results in decreased abundance of 3,4-Dihydroxyphenylacetic Acid, in Hippocampus (PMID 36126889)
- [[cyhalothrin affects dopamine metabolic process] which results in decreased abundance of Dopamine metabolite] which results in decreased abundance of 3,4-Dihydroxyphenylacetic Acid, in Prefrontal Cortex (PMID 36126889)
- [[cyhalothrin affects dopamine metabolic process] which results in decreased abundance of Dopamine metabolite] which results in decreased abundance of 3,4-Dihydroxyphenylacetic Acid, in Hypothalamus (PMID 36126889)
- [[cyhalothrin affects dopamine metabolic process] which results in decreased abundance of Dopamine metabolite] which results in decreased abundance of 3,4-Dihydroxyphenylacetic Acid, in Mesencephalon (PMID 36126889)
- [[cyhalothrin affects dopamine metabolic process] which results in decreased abundance of Dopamine metabolite] which results in decreased abundance of 3,4-Dihydroxyphenylacetic Acid, in Corpus Striatum (PMID 36126889)
- [[cyhalothrin affects dopamine metabolic process] which results in decreased abundance of Dopamine metabolite] which results in decreased abundance of Homovanillic Acid, in Corpus Striatum (PMID 36126889)
- [[cyhalothrin affects dopamine metabolic process] which results in decreased abundance of Dopamine metabolite] which results in decreased abundance of Homovanillic Acid, in Hippocampus (PMID 36126889)
- [[cyhalothrin affects dopamine metabolic process] which results in decreased abundance of Dopamine metabolite] which results in decreased abundance of Homovanillic Acid, in Prefrontal Cortex (PMID 36126889)
- [[cyhalothrin affects dopamine metabolic process] which results in decreased abundance of Dopamine metabolite] which results in decreased abundance of Homovanillic Acid, in Hypothalamus (PMID 36126889)
- [[cyhalothrin affects dopamine metabolic process] which results in decreased abundance of Dopamine metabolite] which results in decreased abundance of Homovanillic Acid, in Mesencephalon (PMID 36126889)
- cyhalothrin results in decreased estradiol 17-beta-dehydrogenase activity, in Ovary (PMID 29506456)
- cyhalothrin results in increased estradiol 17-beta-dehydrogenase activity, in Adrenal Glands (PMID 29506456)
- [cypermethrin co-treated with decamethrin co-treated with fenvalerate co-treated with cyhalothrin co-treated with Allethrins] results in decreased estradiol 17-beta-dehydrogenase activity, in Testis (PMID 34896426)
- cyhalothrin affects estrogen metabolic process (PMID 29506456)
- [cyhalothrin affects estrogen metabolic process] which results in decreased abundance of Estradiol (PMID 29506456)
- Taurine inhibits the reaction [[cyhalothrin affects estrogen metabolic process] which results in decreased abundance of Estradiol] (PMID 29506456)
- cyhalothrin results in decreased glutathione biosynthetic process, in Liver (PMID 27348886)
- cyhalothrin affects glutathione metabolic process, in Spleen (PMID 26645134)
- [cyhalothrin affects glutathione metabolic process] which results in decreased abundance of Glutathione, in Spleen (PMID 26645134)
- thymoquinone inhibits the reaction [cyhalothrin affects glutathione metabolic process], in Spleen (PMID 26645134)
- thymoquinone inhibits the reaction [[cyhalothrin affects glutathione metabolic process] which results in decreased abundance of Glutathione], in Spleen (PMID 26645134)
- cyhalothrin results in decreased glutathione peroxidase activity, in Liver (PMID 27348886, 28058584, 29727961)
- [cypermethrin co-treated with decamethrin co-treated with fenvalerate co-treated with cyhalothrin co-treated with Allethrins] affects glutathione peroxidase activity, in Prostate (PMID 35678313)
- [cypermethrin co-treated with decamethrin co-treated with fenvalerate co-treated with cyhalothrin co-treated with Allethrins] results in increased glutathione peroxidase activity, in Lung (PMID 33396045, 35678313)
- [cypermethrin co-treated with decamethrin co-treated with fenvalerate co-treated with cyhalothrin co-treated with Allethrins] results in increased glutathione peroxidase activity, in Kidney (PMID 33396045, 35678313)
- [cypermethrin co-treated with decamethrin co-treated with fenvalerate co-treated with cyhalothrin co-treated with Allethrins] results in increased glutathione peroxidase activity, in Testis (PMID 35678313)
- [cypermethrin co-treated with decamethrin co-treated with fenvalerate co-treated with cyhalothrin co-treated with Allethrins] results in increased glutathione peroxidase activity, in Liver (PMID 35678313)
- cyhalothrin results in decreased glutathione transferase activity, in Liver (PMID 29727961)
- [cypermethrin co-treated with decamethrin co-treated with fenvalerate co-treated with cyhalothrin co-treated with Allethrins] affects glutathione transferase activity, in Testis (PMID 33396045)
- [cypermethrin co-treated with decamethrin co-treated with fenvalerate co-treated with cyhalothrin co-treated with Allethrins] affects glutathione transferase activity, in Prostate (PMID 33396045)
- [cypermethrin co-treated with decamethrin co-treated with fenvalerate co-treated with cyhalothrin co-treated with Allethrins] results in increased glutathione transferase activity, in Epididymis (PMID 33396045)
- [cypermethrin co-treated with decamethrin co-treated with fenvalerate co-treated with cyhalothrin co-treated with Allethrins] results in increased glutathione transferase activity, in Liver (PMID 33396045)
- cyhalothrin results in increased lactate dehydrogenase activity, in Plasma (PMID 28058584)
- [cypermethrin co-treated with decamethrin co-treated with fenvalerate co-treated with cyhalothrin co-treated with Allethrins] affects lactate dehydrogenase activity, in Serum (PMID 35678313)
- cyhalothrin results in decreased L-ascorbic acid biosynthetic process, in Liver (PMID 28058584)
- cyhalothrin results in increased L-aspartate:2-oxoglutarate aminotransferase activity, in Plasma (PMID 28058584)
- [cypermethrin co-treated with decamethrin co-treated with fenvalerate co-treated with cyhalothrin co-treated with Allethrins] affects L-aspartate:2-oxoglutarate aminotransferase activity, in Serum (PMID 35678313)
- [cypermethrin co-treated with decamethrin co-treated with fenvalerate co-treated with cyhalothrin co-treated with Allethrins] results in increased L-aspartate:2-oxoglutarate aminotransferase activity, in Serum (PMID 33396045)
- cyhalothrin results in increased lipid catabolic process, in Liver (PMID 27348886, 28058584)
- [cypermethrin co-treated with decamethrin co-treated with fenvalerate co-treated with cyhalothrin co-treated with Allethrins] affects lipid catabolic process, in Epididymis (PMID 33396045)
- [cypermethrin co-treated with decamethrin co-treated with fenvalerate co-treated with cyhalothrin co-treated with Allethrins] affects lipid catabolic process, in Prostate (PMID 33396045, 35678313)
- [cypermethrin co-treated with decamethrin co-treated with fenvalerate co-treated with cyhalothrin co-treated with Allethrins] affects lipid catabolic process, in Testis (PMID 35678313)
- [cypermethrin co-treated with decamethrin co-treated with fenvalerate co-treated with cyhalothrin co-treated with Allethrins] affects lipid catabolic process, in Liver (PMID 35678313)
- [cypermethrin co-treated with decamethrin co-treated with fenvalerate co-treated with cyhalothrin co-treated with Allethrins] affects lipid catabolic process, in Lung (PMID 35678313)
- [cypermethrin co-treated with decamethrin co-treated with fenvalerate co-treated with cyhalothrin co-treated with Allethrins] affects lipid catabolic process, in Kidney (PMID 35678313)
- [[cypermethrin co-treated with decamethrin co-treated with fenvalerate co-treated with cyhalothrin co-treated with Allethrins] affects lipid catabolic process] which results in increased abundance of Malondialdehyde, in Epididymis (PMID 33396045)
- [[cypermethrin co-treated with decamethrin co-treated with fenvalerate co-treated with cyhalothrin co-treated with Allethrins] affects lipid catabolic process] which results in increased abundance of Malondialdehyde, in Prostate (PMID 33396045, 35678313)
- [[cypermethrin co-treated with decamethrin co-treated with fenvalerate co-treated with cyhalothrin co-treated with Allethrins] affects lipid catabolic process] which results in increased abundance of Malondialdehyde, in Testis (PMID 35678313)
- [[cypermethrin co-treated with decamethrin co-treated with fenvalerate co-treated with cyhalothrin co-treated with Allethrins] affects lipid catabolic process] which results in increased abundance of Malondialdehyde, in Liver (PMID 35678313)
- [[cypermethrin co-treated with decamethrin co-treated with fenvalerate co-treated with cyhalothrin co-treated with Allethrins] affects lipid catabolic process] which results in increased abundance of Malondialdehyde, in Lung (PMID 35678313)
- [[cypermethrin co-treated with decamethrin co-treated with fenvalerate co-treated with cyhalothrin co-treated with Allethrins] affects lipid catabolic process] which results in increased abundance of Malondialdehyde, in Kidney (PMID 35678313)
- cyhalothrin results in increased lipid oxidation, in Spleen (PMID 26645134)
- [cyhalothrin results in increased lipid oxidation] which results in increased abundance of Malondialdehyde, in Spleen (PMID 26645134)
- thymoquinone inhibits the reaction [cyhalothrin results in increased lipid oxidation], in Spleen (PMID 26645134)
- thymoquinone inhibits the reaction [[cyhalothrin results in increased lipid oxidation] which results in increased abundance of Malondialdehyde], in Spleen (PMID 26645134)
- cyhalothrin results in increased microglial cell activation, in Substantia Nigra (PMID 37060950)
- cyhalothrin results in increased microglial cell activation, in Corpus Striatum (PMID 37060950)
- cyhalothrin results in increased nitric oxide biosynthetic process, in Liver (PMID 28058584)
- [cypermethrin co-treated with decamethrin co-treated with fenvalerate co-treated with cyhalothrin co-treated with Allethrins] affects nitric oxide metabolic process, in Testis (PMID 35678313)
- [cypermethrin co-treated with decamethrin co-treated with fenvalerate co-treated with cyhalothrin co-treated with Allethrins] affects nitric oxide metabolic process, in Prostate (PMID 35678313)
- [cypermethrin co-treated with decamethrin co-treated with fenvalerate co-treated with cyhalothrin co-treated with Allethrins] affects nitric oxide metabolic process, in Liver (PMID 35678313)
- [cypermethrin co-treated with decamethrin co-treated with fenvalerate co-treated with cyhalothrin co-treated with Allethrins] affects nitric oxide metabolic process, in Lung (PMID 35678313)
- [cypermethrin co-treated with decamethrin co-treated with fenvalerate co-treated with cyhalothrin co-treated with Allethrins] affects nitric oxide metabolic process, in Kidney (PMID 35678313)
- [[cypermethrin co-treated with decamethrin co-treated with fenvalerate co-treated with cyhalothrin co-treated with Allethrins] affects nitric oxide metabolic process] which results in increased abundance of Nitric Oxide, in Testis (PMID 35678313)
- [[cypermethrin co-treated with decamethrin co-treated with fenvalerate co-treated with cyhalothrin co-treated with Allethrins] affects nitric oxide metabolic process] which results in increased abundance of Nitric Oxide, in Prostate (PMID 35678313)
- [[cypermethrin co-treated with decamethrin co-treated with fenvalerate co-treated with cyhalothrin co-treated with Allethrins] affects nitric oxide metabolic process] which results in increased abundance of Nitric Oxide, in Liver (PMID 35678313)
- [[cypermethrin co-treated with decamethrin co-treated with fenvalerate co-treated with cyhalothrin co-treated with Allethrins] affects nitric oxide metabolic process] which results in increased abundance of Nitric Oxide, in Lung (PMID 35678313)
- [[cypermethrin co-treated with decamethrin co-treated with fenvalerate co-treated with cyhalothrin co-treated with Allethrins] affects nitric oxide metabolic process] which results in increased abundance of Nitric Oxide, in Kidney (PMID 35678313)
- cyhalothrin results in decreased oocyte growth, in Oocytes (PMID 29506456)
- Taurine inhibits the reaction [cyhalothrin results in decreased oocyte growth], in Oocytes (PMID 29506456)
- cyhalothrin results in increased ovarian follicle atresia, in Ovarian Follicle (PMID 29506456)
- Taurine inhibits the reaction [cyhalothrin results in increased ovarian follicle atresia], in Ovarian Follicle (PMID 29506456)
- cyhalothrin inhibits the reaction [Triiodothyronine results in increased positive regulation of cell population proliferation], in Pituitary Gland, Cell Line, Tumor (PMID 28531659)
- cyhalothrin inhibits the reaction [Triiodothyronine results in increased positive regulation of DNA-binding transcription factor activity], in Pituitary Gland, Cell Line, Tumor (PMID 28973306)
- cyhalothrin results in decreased positive regulation of glutathione peroxidase activity, in Spleen (PMID 26645134)
- thymoquinone inhibits the reaction [cyhalothrin results in decreased positive regulation of glutathione peroxidase activity], in Spleen (PMID 26645134)
- cyhalothrin results in decreased positive regulation of immunoglobulin production, in Serum (PMID 26645134)
- thymoquinone inhibits the reaction [cyhalothrin results in decreased positive regulation of immunoglobulin production], in Serum (PMID 26645134)
- cyhalothrin results in increased positive regulation of nitric oxide biosynthetic process, in Serum (PMID 26645134)
- thymoquinone inhibits the reaction [cyhalothrin results in increased positive regulation of nitric oxide biosynthetic process], in Serum (PMID 26645134)
- cyhalothrin results in increased positive regulation of phosphodiesterase I activity, in Blood Platelets, Cell Membrane, Extracellular Space (PMID 31421116)
- cyhalothrin results in increased positive regulation of phosphodiesterase I activity, in Liver, Cell Membrane, Extracellular Space (PMID 31421116)
- [cyhalothrin results in increased positive regulation of phosphodiesterase I activity] which results in increased hydrolysis of thymidine 5'-4-nitrophenyl phosphate, in Blood Platelets, Cell Membrane, Extracellular Space (PMID 31421116)
- [cyhalothrin results in increased positive regulation of phosphodiesterase I activity] which results in increased hydrolysis of thymidine 5'-4-nitrophenyl phosphate, in Liver, Cell Membrane, Extracellular Space (PMID 31421116)
- cyhalothrin results in decreased positive regulation of superoxide dismutase activity, in Spleen (PMID 26645134)
- thymoquinone inhibits the reaction [cyhalothrin results in decreased positive regulation of superoxide dismutase activity], in Spleen (PMID 26645134)
- cyhalothrin affects progesterone metabolic process, in Serum (PMID 29506456)
- [cyhalothrin affects progesterone metabolic process] which results in decreased abundance of Progesterone, in Serum (PMID 29506456)
- Taurine inhibits the reaction [[cyhalothrin affects progesterone metabolic process] which results in decreased abundance of Progesterone], in Serum (PMID 29506456)
- cyhalothrin results in increased protein oxidation, in Liver (PMID 28058584)
- cyhalothrin results in increased purine nucleoside diphosphate catabolic process, in Blood Platelets, Cell Membrane, Extracellular Space (PMID 31421116)
- cyhalothrin results in increased purine nucleoside diphosphate catabolic process, in Liver, Cell Membrane, Extracellular Space (PMID 31421116)
- [cyhalothrin results in increased purine nucleoside diphosphate catabolic process] which results in increased hydrolysis of Adenosine Diphosphate, in Blood Platelets, Cell Membrane, Extracellular Space (PMID 31421116)
- [cyhalothrin results in increased purine nucleoside diphosphate catabolic process] which results in increased hydrolysis of Adenosine Diphosphate, in Liver, Cell Membrane, Extracellular Space (PMID 31421116)
- cyhalothrin results in increased purine nucleoside triphosphate catabolic process, in Blood Platelets, Cell Membrane, Extracellular Space (PMID 31421116)
- cyhalothrin results in increased purine nucleoside triphosphate catabolic process, in Liver, Cell Membrane, Extracellular Space (PMID 31421116)
- [cyhalothrin results in increased purine nucleoside triphosphate catabolic process] which results in increased hydrolysis of Adenosine Triphosphate, in Blood Platelets, Cell Membrane, Extracellular Space (PMID 31421116)
- [cyhalothrin results in increased purine nucleoside triphosphate catabolic process] which results in increased hydrolysis of Adenosine Triphosphate, in Liver, Cell Membrane, Extracellular Space (PMID 31421116)
- cyhalothrin results in increased reactive oxygen species biosynthetic process, in Liver (PMID 28058584)
- cyhalothrin affects regulation of mitochondrial membrane potential, in Leydig Cells (PMID 30029170)
- cyhalothrin affects serotonin metabolic process, in Corpus Striatum (PMID 36126889)
- cyhalothrin affects serotonin metabolic process, in Hippocampus (PMID 36126889)
- cyhalothrin affects serotonin metabolic process, in Prefrontal Cortex (PMID 36126889)
- cyhalothrin affects serotonin metabolic process, in Hypothalamus (PMID 36126889)
- cyhalothrin affects serotonin metabolic process, in Mesencephalon (PMID 36126889)
- [cyhalothrin affects serotonin metabolic process] which results in decreased abundance of Serotonin, in Corpus Striatum (PMID 36126889)
- [cyhalothrin affects serotonin metabolic process] which results in decreased abundance of Serotonin, in Hippocampus (PMID 36126889)
- [cyhalothrin affects serotonin metabolic process] which results in decreased abundance of Serotonin, in Prefrontal Cortex (PMID 36126889)
- [cyhalothrin affects serotonin metabolic process] which results in decreased abundance of Serotonin, in Hypothalamus (PMID 36126889)
- [cyhalothrin affects serotonin metabolic process] which results in decreased abundance of Serotonin, in Mesencephalon (PMID 36126889)
- [cyhalothrin affects serotonin metabolic process] which results in decreased abundance of Serotonin metabolite, in Corpus Striatum (PMID 36126889)
- [cyhalothrin affects serotonin metabolic process] which results in decreased abundance of Serotonin metabolite, in Hippocampus (PMID 36126889)
- [cyhalothrin affects serotonin metabolic process] which results in decreased abundance of Serotonin metabolite, in Prefrontal Cortex (PMID 36126889)
- [cyhalothrin affects serotonin metabolic process] which results in decreased abundance of Serotonin metabolite, in Hypothalamus (PMID 36126889)
- [cyhalothrin affects serotonin metabolic process] which results in decreased abundance of Serotonin metabolite, in Mesencephalon (PMID 36126889)
- [[cyhalothrin affects serotonin metabolic process] which results in decreased abundance of Serotonin metabolite] which results in decreased abundance of Hydroxyindoleacetic Acid, in Corpus Striatum (PMID 36126889)
- [[cyhalothrin affects serotonin metabolic process] which results in decreased abundance of Serotonin metabolite] which results in decreased abundance of Hydroxyindoleacetic Acid, in Hippocampus (PMID 36126889)
- [[cyhalothrin affects serotonin metabolic process] which results in decreased abundance of Serotonin metabolite] which results in decreased abundance of Hydroxyindoleacetic Acid, in Prefrontal Cortex (PMID 36126889)
- [[cyhalothrin affects serotonin metabolic process] which results in decreased abundance of Serotonin metabolite] which results in decreased abundance of Hydroxyindoleacetic Acid, in Hypothalamus (PMID 36126889)
- [[cyhalothrin affects serotonin metabolic process] which results in decreased abundance of Serotonin metabolite] which results in decreased abundance of Hydroxyindoleacetic Acid, in Mesencephalon (PMID 36126889)
- [cypermethrin co-treated with decamethrin co-treated with fenvalerate co-treated with cyhalothrin co-treated with Allethrins] affects spermatogenesis, in Epididymis, Spermatozoa (PMID 34896426)
- [cypermethrin co-treated with decamethrin co-treated with fenvalerate co-treated with cyhalothrin co-treated with Allethrins] results in decreased sperm capacitation, in Spermatozoa (PMID 33396045, 34896426)
- cyhalothrin results in decreased superoxide dismutase activity, in Liver (PMID 27348886, 28058584)
- [cypermethrin co-treated with decamethrin co-treated with fenvalerate co-treated with cyhalothrin co-treated with Allethrins] results in increased superoxide dismutase activity, in Liver (PMID 35678313)
- [cypermethrin co-treated with decamethrin co-treated with fenvalerate co-treated with cyhalothrin co-treated with Allethrins] results in increased superoxide dismutase activity, in Kidney (PMID 35678313)
- [cypermethrin co-treated with decamethrin co-treated with fenvalerate co-treated with cyhalothrin co-treated with Allethrins] results in increased superoxide dismutase activity, in Prostate (PMID 35678313)
- cyhalothrin affects testosterone biosynthetic process, in Serum (PMID 30029170)
- [cyhalothrin affects testosterone biosynthetic process] which results in decreased abundance of Testosterone, in Serum (PMID 30029170)
- [cypermethrin co-treated with decamethrin co-treated with fenvalerate co-treated with cyhalothrin co-treated with Allethrins] affects testosterone biosynthetic process, in Serum (PMID 34896426)
- [[cypermethrin co-treated with decamethrin co-treated with fenvalerate co-treated with cyhalothrin co-treated with Allethrins] affects testosterone biosynthetic process] which results in decreased abundance of Testosterone, in Serum (PMID 34896426)
- [[fenvalerate co-treated with Allethrins co-treated with cypermethrin co-treated with decamethrin co-treated with cyhalothrin] affects testosterone biosynthetic process] which results in decreased abundance of Testosterone, in Serum (PMID 36053783)
- [cypermethrin co-treated with decamethrin co-treated with fenvalerate co-treated with cyhalothrin co-treated with Allethrins] results in decreased testosterone dehydrogenase [NAD(P)] activity, in Testis (PMID 33396045)
- cyhalothrin affects testosterone secretion, in Leydig Cells (PMID 30029170)
- [cyhalothrin affects testosterone secretion] which results in decreased secretion of Testosterone, in Leydig Cells (PMID 30029170)
- [cypermethrin co-treated with decamethrin co-treated with fenvalerate co-treated with cyhalothrin co-treated with Allethrins] affects triglyceride metabolic process, in Serum (PMID 33396045, 35678313)
- [[cypermethrin co-treated with decamethrin co-treated with fenvalerate co-treated with cyhalothrin co-treated with Allethrins] affects triglyceride metabolic process] which affects the abundance of Triglycerides, in Serum (PMID 35678313)
- [[cypermethrin co-treated with decamethrin co-treated with fenvalerate co-treated with cyhalothrin co-treated with Allethrins] affects triglyceride metabolic process] which results in increased abundance of Triglycerides, in Serum (PMID 33396045)
